Organisms with evidence: Saccharomyces cerevisiae, Homo sapiens
Source: MetaCyc

Reactions in order:
1. a 5'-triphospho-ribonucleotide-[mRNA] + H2O => a diphospho-5'-ribonucleotide-[mRNA] + phosphate + H+ (EC 3.6.1.74)
   enzyme: mRNA 5'-triphosphate phosphatase, gene not recorded
2. a diphospho-5'-ribonucleotide-[mRNA] + GTP + H+ => a 5'-(5'-triphosphoguanosine)-purine-[mRNA] + diphosphate (EC 2.7.7.50)
   enzyme: mRNA guanylyltransferase [Saccharomyces cerevisiae], encoded by CEG1 (YGL130W); activated by Mg2+
   enzyme: mRNA guanylyltransferase [Homo sapiens], encoded by RNGTT (O60942); located in nucleus
3. S-adenosyl-L-methionine + a 5'-(5'-triphosphoguanosine)-purine-[mRNA] => S-adenosyl-L-homocysteine + a 5'-(N7-methyl 5'-triphosphoguanosine)-(purine-ribonucleotide)-[mRNA] (EC 2.1.1.56)
   enzyme: mRNA (guanine-N7)-methyltransferase [Saccharomyces cerevisiae], encoded by ABD1 (YBR236C)
   enzyme: guanine-N7 methyltransferase [Homo sapiens], encoded by RNMT (O43148); located in nucleus

Genes (4): CEG1, RNGTT, ABD1, RNMT

This is the pathway mRNA capping I

Identifier: PWY-7375
Pathway class: Nucleic Acid Processing
Part of: mRNA capping II
Expected taxonomic range: Viruses; Metazoa; Fungi
